Reaction: NADH + dihydrocarvone + H(+) = dihydrocarveol + NAD(+)
Mass and charge balanced.
Compounds:
- NADH (MNXM10; chebi:57945), C21H27N7O14P2, charge -2, SMILES NC(=O)C1=CN([C@@H]2O[C@H](COP(=O)([O-])OP(=O)([O-])OC[C@H]3O[C@@H](N4C=NC5=C4N=CN=C5N)[C@H](O)[C@@H]3O)[C@@H](O)[C@H]2O)C=CC1
- dihydrocarvone (MNXM1105055; chebi:23733), C10H16O, charge 0, SMILES C=C(C)C1CCC(C)C(=O)C1
- H(+) (MNXM1; mnx:PROTON), H, charge 1, SMILES [H+]
- dihydrocarveol (MNXM1108230; chebi:50215), C10H18O, charge 0, SMILES C=C(C)C1CCC(C)C(O)C1
- NAD(+) (MNXM8; chebi:57540), C21H26N7O14P2, charge -1, SMILES NC(=O)C1=CC=C[N+]([C@@H]2O[C@H](COP(=O)([O-])OP(=O)([O-])OC[C@H]3O[C@@H](N4C=NC5=C4N=CN=C5N)[C@H](O)[C@@H]3O)[C@@H](O)[C@H]2O)=C1

The same reaction in each source database:
- KEGG: 1,6-Dihydrocarveol + NAD+ <=> Dihydrocarvone + NADH + H+
- MetaCyc: a dihydrocarveol + NAD+ = a dihydrocarvone + NADH + H+
- Rhea: dihydrocarveol + NAD(+) = dihydrocarvone + NADH + H(+)
- ModelSEED: NAD + Menth-8-en-2-ol = NADH + H+ + Menth-8-en-2-one
- ModelSEED: NAD + Dihydrocarveols = NADH + H+ + Dihydrocarvones

Names: menth-8-en-2-ol:NAD+ oxidoreductase; R08918; carveol dehydrogenase (ambiguous); RXN-9389.c; dihydrocarveol dehydrogenase
EC numbers: 1.1.1.296 (dihydrocarveol dehydrogenase)
Source identifiers: KEGG R08918, MetaCyc RXN-9389, Rhea 32387, ModelSEED rxn14267, ModelSEED rxn25536
MetaNetX MNXR191282
